Pathway figure: Pathways of GPL biosynthesis in eukaryotic cells: temporal regulation of GPL-synthesizing enzyme activities
Paper: Daily rhythms of glycerophospholipid synthesis in fibroblast cultures involve differential enzyme contributions. Victoria A. Acosta-Rodríguez, et al. J Lipid Res. 2013 Jul;54(7):1798-1811. PMC3679383, S1
Text mining of the figure suggests these Homo sapiens genes: MAG, LPA, PTN, PGP, PEMT, PC, PSD

Caption: Pathways of GPL biosynthesis in eukaryotic cells: temporal regulation of GPL-synthesizing enzyme activities. GPLs are first synthesized through the de novo pathway (Kennedy pathway) and then modified through the remodeling pathway (Lands cycle). The steps labeled with the tilde (~) indicate a significant temporal variation. Names within rectangles correspond to intermediate substrates and reaction products for GPL synthesis, and names within dark ovals denote enzymes exhibiting a daily variation. See text for details. Reaction substrates and products: CDP-Cho, CDP-DAG, CDP-Etn, Cho, CL, DAG, Etn, G3P, LCL, LPA, LPC, LPE, LPG, LPI, LPS, MAG, P-Cho, PA, PC, PE, PG, PGP, PI, and PS. Enzymes: CCT, CDS, CPT, CLS, EK, EPT, ET, GPAT, LPAAT, PAP, PEMT, PGPS, PGPP, PIS, and PLA.
